# TRIM63
Type: protein
Organism: Homo sapiens
Identifier: Q969Q1
Protein name: E3 ubiquitin-protein ligase TRIM63

Targets:
1. TRIM63 up-regulates the activity of Muscle_atrophy (phenotype) (indirect). PMID 25549588
2. TRIM63 destabilizes PSMD4 by polyubiquitination at Lys365, Lys262, Lys74, Lys122. PMID 19240029
3. TRIM63 destabilizes TNNI1 by polyubiquitination. PMID 19240029
4. TRIM63 down-regulates the quantity of PPP3CA by ubiquitination. PMID 24526353